MNXR177880: RXN3O-680.c

Reaction: an inositol phosphate + MIPC = M(IP)2C + H2O
Not balanced or not checked.
Compounds:
- an inositol phosphate (MNXM57445; metacycM:Inositol-Phosphates), C6H11O9P, charge -2, SMILES O=P([O-])([O-])OC1C(O)C(O)C(O)C(O)C1O
- MIPC (MNXM727369; seedM:cpd27455), C32H60NO18P*, charge -1, SMILES [*][C@H](O)C(=O)N[C@@H](COP(=O)([O-])O[C@@H]1[C@H](O)[C@H](O)[C@@H](O)[C@H](O)[C@H]1O[C@@H]1O[C@H](CO)[C@@H](O)[C@H](O)[C@@H]1O)[C@H](O)[C@H](O)CCCCCCCCCCCCCC
- M(IP)2C (MNXM732107; seedM:cpd27454), C38H70NO26P2*, charge -2, SMILES [*][C@H](O)C(=O)N[C@@H](COP(=O)([O-])O[C@@H]1[C@H](O)[C@H](O)[C@@H](O)[C@H](O)[C@H]1O[C@@H]1O[C@H](CO)[C@@H](OP(=O)([O-])O[C@@H]2[C@H](O)[C@H](O)[C@@H](O)[C@H](O)[C@H]2O)[C@H](O)[C@@H]1O)[C@H](O)[C@H](O)CCCCCCCCCCCCCC
- H2O (WATER; mnx:WATER), H2O, charge 0, SMILES [H]O[H]
EC numbers: 2.4.1.-

The same reaction in each source database:
- ModelSEED rxn26750 (RXN3O-680.c): H+ + Inositol-Phosphates + MIPC = H2O + M(IP)2C
